# Transferred to 3.5.99.6
EC 5.3.1.10
Class: Isomerases > Intramolecular oxidoreductases > Interconverting aldoses and ketoses, and related compounds

[Comment]
* Transferred entry: glucosamine-6-phosphate isomerase. Now EC 3.5.99.6, glucosamine-6-phosphate deaminase

[History]
* EC 5.3.1.10 created 1961, deleted 2000
